Automatic matches of the figure's words to Homo sapiens gene names (unchecked): TXNRD1, TXNRD2, TXNRD3, TXN, VAC14, GLRX, SCLY, SEPHS2, EPHX2, HSD17B6

Caption: Absorption and metabolic pathways of inorganic Se and Se-AAs. Inorganic Se (selenate and selenite) could be stepwise reduced to produce H2Se, which is the bridge connecting inorganic Se metabolism and organic Se metabolism, via the intermediate selenodiglutathione. Meanwhile, Se-AAs (SeMet, SeCys, and MeCys) could also be converted to H2Se, followed by its transformation into selenophosphate for the synthesis of selenoproteins. Furthermore, H2Se is excreted through methylation reactions
Paper: Seleno-amino Acid Metabolism Reshapes the Tumor Microenvironment: from Cytotoxicity to Immunotherapy. Rui Liang, et al. Int J Biol Sci. 2024;20(7). PMC11077380, F1
Pathway figure: Absorption and metabolic pathways of inorganic Se and Se-AAs
